Text mining of the figure suggests these Homo sapiens genes: AREG, CD80, CD86, TIGIT

Caption: Mechanisms of Treg-mediated suppression. Tregs use a multitude of mechanisms to promote a tolerogenic microenvironment and tissue repair. (A) Secretion of the anti-inflammatory cytokines, IL-10, TGF-β and IL-35, not only inhibit Teff proliferation but also suppress Th1 and Th17 effector function, both of which are key mediators of IBD. (B) Tregs express the high-affinity IL-2 receptor α-chain (CD25) consuming local IL-2 with greater affinity than effector cells. Teffs which are ‘starved’ of IL-2 exhibit restricted proliferation and undergo apoptosis. (C) Tregs coexpressing CD39 and CD73 disrupt metabolic processes in effector cells by converting ATP into pericellular adenosine, a potent inhibitor of Teff function. Additionally, adenosine stimulates TGF-β production, promoting development of pTregs. (D) Tregs are capable of secreting perforin, granzyme B and galectin-1 which are directly cytotoxic against Teffs. Activated Tregs also express TRAIL, inducing apoptosis of Teffs through the TRAIL/DR5 pathway. (E) Expression of CTLA-4 degrades DC-derived CD80 and CD86 leading to impaired CD28-mediated costimulation of T cells. DC function is further inhibited through the interaction of Treg-derived TIGIT and CD155 on DCs. This induces IL-10 production and suppresses IL-12. (F) In response to alarmins, Tregs produce AREG, an important regulator of tissue repair and regeneration. AREG, amphiregulin; CTLA-4, cytotoxic T lymphocyte associated protein 4; DC, dendritic cell; DR5, death receptor 5; IL, interleukin; pTregs, peripheral regulatory T cells; Teff, T effector lymphocyte; TGF-β, transforming growth factor beta; Th1, T helper 1 cell; Th17, T helper 17 cell; TIGIT, T-cell immunoreceptor with Ig and immunoreceptor tyrosine-based inhibitory motif domains; TRAIL, TNF-related apoptosis-inducing ligand; Treg, regulatory T cell. Figure generated using BioRender illustration software.
Paper: Regulatory T-cell therapy in Crohn’s disease: challenges and advances. Jennie N Clough, et al. Gut. 2020 May;69(5):942-952. PMC7229901, F1
Pathway figure: Treg-mediated suppression
